MetaCyc pathway: methanogenesis from methanol

4 reactions in ModelSEED biochemistry, ordered through shared intermediates.

1. rxn24606 | methanol-corrinoid protein Co-methyltransferase | H+ + Methanol + MTAC <=> H2O + METHYL-MTAC | EC 2.1.1.90
2. rxn24607 | [methyl-Co(III) methanol-specific corrinoid protein]:coenzyme M methyltransferase | CoM + METHYL-MTAC <=> H+ + Methyl CoM + MTAC | EC 2.1.1.246
3. rxn46777 | unnamed reaction | H+ + Methanol + MTAC <=> H2O
4. rxn41099 | unnamed reaction | CoM + METHYL-MTAC <=> H+ + MTAC | EC 2.1.1.246

Classes: Anaerobic Respiration; ; C1 Compound Utilization and Assimilation; Generation of Precursor Metabolite and Energy; Degradation/Utilization/Assimilation

Contained in: superpathway of methanogenesis; Methanogenesis